delta3,5-delta2,4-dienoyl-CoA isomerase (DCI1, UniProt Q9FHR8)

Organism: Arabidopsis thaliana
EC: 5.3.3.-

Function:
Delta3,5-delta2,4-dienoyl-CoA isomerase is an enzyme in the peroxisome that catalyzes a reaction in fatty acid beta-oxidation II whereby a trans3,cis-5-dienoyl-CoA is converted into a trans-2,trans-4-dienoyl-CoA.